Pathway figure: Emerging roles of epithelial-mesenchymal transition in hematological malignancies.
Paper: Emerging roles of epithelial-mesenchymal transition in hematological malignancies. San-Chi Chen, et al. J Biomed Sci. 2018;25:37. PMC5913878, F2
Text mining of the figure suggests these Homo sapiens genes: LINC01013, CTNNB1, TWIST2, TWIST1, ZEB1, BCL6

Caption: The role of epithelial-mesenchymal transition-transcription factors in lymphoid malignancies, In lymphoid malignancies, Twist1 is overexpressed in Sezary syndrome (SS), a rare cutaneous T cell lymphoma (CTCL), and its expression may be associated with anti-apoptotic effects. In contrast, the expression of Twist2 inhibits tumor growth and induces apoptosis in acute lymphoblastic leukemia (ALL). In B cell lymphoma, NF-κB and the upregulation of Snail1 promote lymphoma cell resistance to apoptosis, whereas anti-CD20 and anti-CD80 monoclonal antibodies reverse the effect. Moreover, non-coding RNA LINC01013 activates Snail1 and enhances the invasion ability of anaplastic large-cell lymphoma (ALCL). Snail2 has anti-apoptotic activity during lymphoid development. In diffuse large B cell lymphoma (DLBCL), the Wnt/β-catenin signaling pathway induces the expression of ZEB1, which cooperates with CtBP to inhibit Bcl-6, leading to the poor prognosis of B cell lymphoma. Similarly, Wnt signaling induces ZEB1 expression in a mantle cell lymphoma cell line and makes MCL cells resistant to chemotherapy
